MNXR184944: reaction in the MetaNetX namespace

Reaction: S-adenosyl-L-homocysteine (MNXM1102167) + 5'-deoxyadenosine (MNXM1103313) + 2 an oxidized [2Fe-2S] ferredoxin (MNXM20146) + 23S-rRNA-2-O-methyladenosine1067 (MNXM728421) + L-methionine (MNXM738804) = 2 S-adenosyl-L-methionine (MNXM1363767) + adenine1408 in 16S rRNA (MNXM14028) + 2 a reduced [2Fe-2S] ferredoxin (MNXM21524)
Mass and charge balanced.

The same reaction in each source database:
- ModelSEED rxn43069: 2 S-Adenosyl-L-methionine + 16S-rRNA-adenine1408 + 2 Reduced-2Fe-2S-Ferredoxins = S-Adenosyl-homocysteine + L-Methionine + 5'-Deoxyadenosine + 23S-rRNA-2-O-methyladenosine1067 + 2 Oxidized-2Fe-2S-Ferredoxins
